Putative phosphonates transport system permease protein phnE (phnE, PA3382)

Organism: Pseudomonas aeruginosa PAO1
Location: Cell inner membrane; Multi-pass membrane protein
General function: Involved in transporter activity
Specific function: Part of the binding-protein-dependent transport system for phosphonates; probably responsible for the translocation of the substrate across the membrane

Gene Ontology
Component: cell part; integral to membrane; integral to plasma membrane; intrinsic to membrane; membrane; membrane part
Function: anion transmembrane transporter activity; ion transmembrane transporter activity; organic anion transmembrane transporter activity; phosphonate transmembrane transporter activity; substrate-specific transmembrane transporter activity; transmembrane transporter activity; transporter activity
Process: anion transport; establishment of localization; ion transport; organic anion transport; phosphonate transport; transport